One subsystem of iIS312_Epimastigote, a genome-scale metabolic model of Trypanosoma cruzi Dm28c: 9 reactions and 8 genes.

reaction | equation | compartment | EC | gene rule | PMID
Glutamyl tRNA synthetase  mitochondrial | ATP C10H12N5O13P3 + L-Glutamate + TRNA (Glu) => AMP + L-Glutamyl-tRNA(Glu) + Diphosphate | mitochondria | 6.1.1.17, 6.1.1.24 | TCDM_02101 | -
Cysteine transaminase | L-Glutamate + Mercaptopyruvate => 2-Oxoglutarate + L-Cysteine | cytosol | 2.6.1.3, 2.6.1.1 | TCDM_00869 or TCDM_03633 | -
Aspartate transaminase | 3-Sulfino-L-alanine + 2-Oxoglutarate => L-Glutamate + 3 Sulfinylpyruvate | cytosol | - | TCDM_00869 or TCDM_03633 | -
Gamma-glutamylcysteine synthetase | ATP C10H12N5O13P3 + L-Cysteine + L-Glutamate => ADP C10H12N5O10P2 + Gamma-L-Glutamyl-L-cysteine + H+ + Phosphate | cytosol | 6.3.2.2 | TCDM_09878 | -
Glutathione synthetase | ATP C10H12N5O13P3 + Gamma-L-Glutamyl-L-cysteine + Glycine => ADP C10H12N5O10P2 + Reduced glutathione + H+ + Phosphate | cytosol | 6.3.2.3 | TCDM_05422 | -
Glutamyl-tRNA synthetase | ATP C10H12N5O13P3 + L-Glutamate + TRNA (Glu) => AMP C10H12N5O7P + L-Glutamyl-tRNA(Glu) + Diphosphate | cytosol | 6.1.1.17, 6.1.1.24 | TCDM_02101 | -
Glutamine synthetase | ATP C10H12N5O13P3 + L-Glutamate + Ammonium => ADP C10H12N5O10P2 + L-Glutamine + H+ + Phosphate | cytosol | 6.3.1.2 | TCDM_13663 | -
Glutaminyl-tRNA synthetase | ATP C10H12N5O13P3 + L-Glutamine + TRNA(Gln) => AMP C10H12N5O7P + L-Glutaminyl-tRNA(Gln) + Diphosphate | cytosol | 6.1.1.18 | TCDM_03150 | -
Nicotinate-mononucleotide adenylyltransferase | ATP C10H12N5O13P3 + Deamino-NAD+ + L-Glutamine + H2O => AMP C10H12N5O7P + L-Glutamate + H+ + Nicotinamide adenine dinucleotide + Diphosphate | cytosol | 6.3.5.1 | TCDM_05072 | -

Genes: TCDM_00869, TCDM_03633, TCDM_09878, TCDM_02101, TCDM_03150, TCDM_05422, TCDM_13663, TCDM_05072

Subsystem: *Glutamate Metabolism